Pathway figure: Browning of the white adipose tissue regulation: new insights into nutritional and metabolic relevance in health and diseases
Paper: Browning of the white adipose tissue regulation: new insights into nutritional and metabolic relevance in health and diseases. Sabrina Azevedo Machado, et al. Nutr Metab (Lond). 2022;19:61. PMC9446768, F1
Automatic matches of the figure's words to Homo sapiens gene names (unchecked): UCP1, TH, DIO2, CIDEA, TRA

Caption: Brown adipocyte regulation by exogenous agents. Thyroid hormones act on thermogenesis through interaction with their Thyroid receptors (TR) and the G-protein-coupled receptor (GPCR). TRα promotes an increase in adrenergic signaling while TRβ acts to stimulate uncoupling protein 1 (UCP1). β3 receptor (β3-AR) is expressed constitutively on the surface of the adipocyte and acts to regulate the transcription and activation of genes related to mitochondrial biogenesis, brown adipocyte differentiation, and lipid storage. This receptor can be activated through cold, which is the main mechanism for activating browning, agonist drugs, or diet. Chronic exposure to cold and food intake, such as curcumin and fish oil, promotes thermogenesis by releasing catecholamines from the central nervous system (CNS) that bind to β-AR, thus initiating a signaling cascade. An increase in the concentration of cAMP is elicited which consequently leads to the enhanced activity of protein kinase A (PKA) which promotes the cAMP-response element-binding protein (CREB). This pathway is related to the transcription of thermogenic genes such as peroxisome proliferator-activated receptor γ (PPARγ), Type II iodothyronine deiodinase (DIO2), PR domain containing 16 (PRDM16), Peroxisome proliferator-activated receptor gamma coactivator 1-alpha (PGC-1α) and Cell death-inducing DNA fragmentation factor-like effector A (CIDEA). The other dietary components can participate in the induction of browning through the modulation of the gut microbiota promoting the increase of the expression of thermogenic genes. The release of growth factor 21 (FGF21) is mediated by the practice of physical exercises and physiological changes. FGF21 will interact with its FGFR receptor and that activation induces a self-phosphorylation of the FGFR that mediates the activation of pathways related to increased expression of UCP1
